A drug

Properties
  Formula: C61H63N9O17S4. 4Na
  Exact mass: 1413.2816
  Mol weight: 1414.43

Efficacy
  Diagnostic aid (ovarian cancer)

Targets
  FOLR

Pathways of the targets
  Endocytosis (hsa04144)

Name of this drug: Pafolacianine sodium (USAN)
KEGG drug D12250
Also called: Cytalux (TN)

Classification
  Anatomical Therapeutic Chemical (ATC) classification > V VARIOUS > V04 DIAGNOSTIC AGENTS > V04C OTHER DIAGNOSTIC AGENTS > V04CX Other diagnostic agents > V04CX10 Pafolacianine
  Target-based classification of drugs > Transporters > Other transporters > Others > FOLR
  New drug approvals in the USA [br08319.html] > New molecular entities and new therapeutic biological products
  New drug approvals in the USA, Europe and Japan [br08328.html] > Approval dates by FDA, EMA and PMDA

Comment
  Intraoperative imaging and detection of folate receptor positive malignant lesions
  ATC code: V04CX10
  Chemical structure group: DG03206
  Product (DG03206): D12250<US>

Cross-references
  CAS: 1628858-03-6
  PubChem: 497620663
